Succimer
Canis lupus familiaris, Comparative Toxicogenomics Database, MeSH D004113

Interactions in context:
- [monoisoamyl-2,3-dimercaptosuccinate co-treated with Succimer] inhibits the reaction [sodium arsenite results in decreased activity of GSR protein] (PMID 18163546)
